Sebastian syndrome
KEGG disease H02052
Category: Cardiovascular disease

Sebastian platelet syndrome (SPS) is a hereditary giant platelet disorder characterized by thrombocytopenia and the presence of neutrophil inclusions. It has been suggested that mutations in MYH9 result in this disease.

Genes:
  MYH9 (myosin heavy chain 9)

Parent group:
  MYH9-related disease
  Macrothrombocytopenia

Classification:
  Human diseases in ICD-11 classification > 03 Diseases of the blood or blood-forming organs > Coagulation defects, purpura or other haemorrhagic or related conditions > 3B64  Thrombocytopenia

Cross-references:
  ICD-11: 3B64.01
  MeSH: C535507
  OMIM: 155100

References:
  Seri M et al. Mutations in MYH9 result in the May-Hegglin anomaly, and Fechtner and Sebastian syndromes. The May-Heggllin/Fechtner Syndrome Consortium. Nat Genet 26:103-5 (2000) doi:10.1038/79063
  White JG et al. A variant of the Sebastian platelet syndrome with unique neutrophil inclusions. Platelets 13:121-7 (2002) doi:10.1080/09537100120112549
